BioModels MODEL1204280015: Sarma2012 - Interaction topologies of MAPK cascade (M3_K1_PSEQ_short_duration_signal)

Publication: PMID 22748295

Sarma2012 - Interaction topologies of MAPK cascade (M3_K1_PSEQ_short_duration_signal)
The paper presents the various interaction topologies between the kinases and phosphatases of MAPK cascade. They are represented as M1, M2, M3 and M4. The kinases of the cascades are MKKK, MKK and MK, and Phos1, Phos2 and Phos3 are phosphatases of the system. All three kinases in a M1 type network have specific phosphatases Phos1, Phos2 and Phos3 for the dephosphorylation process. In a M2 type system, kinases MKKK and MKK are dephosphorylated by Phos1 and MK is dephosphorylated by Phos2. The architecture of system like M3 is such that MKKK gets dephosphorylated by Phos1, whereas Phos2 dephosphorylates both MKK and MK. Finally, the MAPK cascade exhibiting more complex design of interaction such as M4 is such that MKKK and MKK are dephosphorylated by Phos1 whereas MKK and MK are dephosphorylated by Phos2. In addition, as it is plausible that the kinases can sequester their respective phosphatases by binding to them, this is considered in the design of the systems (PSEQ-sequestrated system; USEQ-Unsequestrated system). The robustness of different interaction designs of the systems is checked, considering both MichaelisMenten type kinetics (K1) and elementary mass action kinetics (K2). In the living systems, the MAPK cascade transmit both short and long duration signals where short duration signals trigger proliferation and long duration signals trigger cell differentiation. These signal variants are considered to interpret the systems behaviour. It is also tested how the robustness and signal response behaviour of K2 models are affected when K2 assumes quasi steady state (QSS). The combinations of the above variants resulted in 40 models (MODEL1204280001-40). All these 40 models are available from BioModels Database .
Models that correspond to type M4 with mass-action kinetics K2, in four condition 1) USEQ [ MODEL1204280020 - M4_K2_USEQ], 2) PSEQ [ MODEL1204280024 - M4_K2_PSEQ], 3) QSS_USEQ [ MODEL1204280036 - M4_K2_QSS_USEQ] and 4) QSS_PSEQ [ MODEL1204280040 - M4_K2_QSS_PSEQ] are available from the curated branch. The remaining 36 models can be accessed from the non-curated branch.
This model [ MODEL1204280015 - M3_K1_PSEQ_short_duration_signal] correspond to type M3 with MichaelisMenton type kinetics K1, in short_duration_signal and PSEQ (sequestrated ) condition. This model can accessed from the non-curated branch of BioModels Database .
This model is described in the article:
Different designs of kinase-phosphatase interactions and phosphatase sequestration shapes the robustness and signal flow in the MAPK cascade.
Sarma U, Ghosh I.
BMC Syst Biol. 2012 Jul 2;6(1):82.
Abstract:
ABSTRACT:
BACKGROUND: The three layer mitogen activated protein kinase (MAPK) signaling cascade exhibits different designs of interactions between its kinases and phosphatases. While the sequential interactions between the three kinases of the cascade are tightly preserved, the phosphatases of the cascade, such as MKP3 and PP2A, exhibit relatively diverse interactions with their substrate kinases. Additionally, the kinases of the MAPK cascade can also sequester their phosphatases. Thus, each topologically distinct interaction design of kinases and phosphatases could exhibit unique signal processing characteristics, and the presence of phosphatase sequestration may lead to further fine tuning of the propagated signal. RESULTS:
We have built four models of the MAPK cascade, each model with identical kinase-kinase interactions but unique kinases-phosphatases interactions. Our simulations unravelled that MAPK cascade's robustness to external perturbations is a function of nature of interaction between its kinases and phosphatases. The cascade's output robustness was enhanced when phosphatases were sequestrated by their target kinases. We uncovered a novel implicit/hidden negative feedback loop from the phosphatase MKP3 to its upstream kinase Raf-1, in a cascade resembling the B cell MAPK cascade. Notably, strength of the feedback loop was reciprocal to the strength of phosphatases' sequestration and stronger sequestration abolished the feedback loop completely. An experimental method to verify the presence of the feedback loop is also proposed. We further showed, when the models were activated by transient signal, memory (total time taken by the cascade output to reach its unstimulated level after removal of signal) of a cascade was determined by the specific designs of interaction among its kinases and phosphatases. CONCLUSIONS:
Differences in interaction designs among the kinases and phosphatases can differentially shape the robustness and signal response behaviour of the MAPK cascade and phosphatase sequestration dramatically enhances the robustness to perturbations in each of the cascade. An implicit negative feedback loop was uncovered from our analysis and we found that strength of the negative feedback loop is reciprocally related to the strength of phosphatase sequestration. Duration of output phosphorylation in response to a transient signal was also found to be determined by the individual cascade's kinase-phosphatase interaction design.

Compartments: compartment (size 1)

Species
- MKKK: symbol species_1; initial 300
- MKKK_P: symbol species_2; initial 0
- MKK: symbol species_3; initial 1200
- MKK_P: symbol species_4; initial 0
- MKK_PP: symbol species_5; initial 0
- MK: symbol species_6; initial 1200
- MK_P: symbol species_7; initial 0
- MK_PP: symbol species_8; initial 0
- P1: symbol species_9; initial 100
- P2: symbol species_10; initial 200
- Sig: symbol species_11; initial 10

Reactions
1. 1: MKKK => MKKK_P
   modifiers: Sig (raises the rate), MKKK
   rate = compartment_1 * function_1(species_1, parameter_1, species_11, k1)
   with k1 = 0.2
2. 2: MKKK_P => MKKK
   modifiers: P1 (raises the rate), MKKK, MKKK_P
   rate = compartment_1 * function_2(species_2, parameter_2, k2, species_9, species_1, parameter_11)
   with k2 = 0.01
3. 3: MKK => MKK_P
   modifiers: MKKK_P (raises the rate), MKK_P, MKK
   rate = compartment_1 * function_3(k3, species_2, species_3, parameter_3, species_4, parameter_4)
   with k3 = 0.1
4. 4: MKK_P => MKK_PP
   modifiers: MKKK_P (raises the rate), MKK (lowers the rate), MKK_P
   rate = compartment_1 * function_4(k4, species_2, species_4, parameter_4, species_3, parameter_3)
   with k4 = 0.1
5. 5: MKK_PP => MKK_P
   modifiers: MKK_P, MK_P (lowers the rate), MK_PP (lowers the rate), MKK (lowers the rate), MK (lowers the rate), P2 (raises the rate), MKK_PP
   rate = compartment_1 * function_5(k5, species_5, parameter_5, species_4, species_7, species_8, species_3, species_6, species_10, parameter_6, parameter_12, parameter_10, parameter_9)
   with k5 = 0.1
6. 6: MKK_P => MKK
   modifiers: MKK_PP (lowers the rate), MK_P (lowers the rate), MK_PP (lowers the rate), MKK, MK (lowers the rate), P2 (raises the rate), MKK_P
   rate = compartment_1 * function_6(k6, species_4, parameter_6, species_5, species_7, species_8, species_3, species_6, species_10, parameter_5, parameter_12, parameter_9, parameter_10)
   with k6 = 0.1
7. 7: MK => MK_P
   modifiers: MKK_PP (raises the rate), MK_P, MK
   rate = compartment_1 * function_7(k7, species_5, species_6, parameter_7, species_7, parameter_8)
   with k7 = 0.1
8. 8: MK_P => MK_PP
   modifiers: MKK_PP (raises the rate), MK (lowers the rate), MK_P
   rate = compartment_1 * function_8(k7, species_5, species_7, parameter_8, species_6, parameter_7)
   with k7 = 0.1
9. 9: MK_PP => MK_P
   modifiers: MKK_PP (lowers the rate), MKK_P (lowers the rate), MK_P, MKK (lowers the rate), MK (lowers the rate), P2 (raises the rate), MK_PP
   rate = compartment_1 * function_9(k9, species_8, parameter_9, species_5, species_4, species_7, species_3, species_6, species_10, parameter_5, parameter_6, parameter_12, parameter_10)
   with k9 = 0.1
10. 10: MK_P => MK
   modifiers: MKK_PP (lowers the rate), MKK_P (lowers the rate), MK_PP (lowers the rate), MK, P2 (raises the rate), MK_P
   rate = compartment_1 * function_10(k10, species_7, parameter_10, species_5, species_4, species_8, species_6, species_10, species_10, parameter_5, parameter_6, parameter_12, parameter_9)
   with k10 = 0.1

Functions
- function_10(k10, MK_P, K10, MKK_PP, MKK_P, MK_PP, MKK, MK, P2, K5, K6, Kse2, K9) = k10 * P2 * MK_P / K10 / (1 + MKK_PP / K5 + MKK_P / K6 + MKK / Kse2 + MK / Kse2 + MK_P / K10 + MK_PP / K9)
- function_1(MKKK, K1, Sig, k1) = Sig * k1 * MKKK / (K1 + MKKK)
- function_2(MKKK_P, K2, k2, P1, MKKK, Kse1) = k2 * P1 * MKKK_P / K2 / (1 + MKKK_P / K2 + MKKK / Kse1)
- function_3(k3, MKKK_P, MKK, K3, MKK_P, K4) = k3 * MKKK_P * MKK / K3 / (1 + MKK / K3 + MKK_P / K4)
- function_4(k4, MKKK_P, MKK_P, K4, MKK, K3) = k4 * MKKK_P * MKK_P / K4 / (1 + MKK / K3 + MKK_P / K4)
- function_5(k5, MKK_PP, K5, MKK_P, MK_P, MK_PP, MKK, MK, P2, K6, Kse2, K10, K9) = k5 * P2 * MKK_PP / K5 / (1 + MKK_PP / K5 + MKK_P / K6 + MKK / Kse2 + MK / Kse2 + MK_P / K10 + MK_PP / K9)
- function_6(k6, MKK_P, K6, MKK_PP, MK_P, MK_PP, MKK, MK, P2, K5, Kse2, K9, K10) = k6 * P2 * MKK_P / K6 / (1 + MKK_PP / K5 + MKK_P / K6 + MKK / Kse2 + MK / Kse2 + MK_P / K9 + MK_PP / K10)
- function_7(k7, MKK_PP, MK, K7, MK_P, K8) = k7 * MKK_PP * MK / K7 / (1 + MK / K7 + MK_P / K8)
- function_8(k7, MKK_PP, MK_P, K8, MK, K7) = k7 * MKK_PP * MK_P / K8 / (1 + MK / K7 + MK_P / K8)
- function_9(k9, MK_PP, K9, MKK_PP, MKK_P, MK_P, MKK, MK, P2, K5, K6, Kse2, K10) = k9 * P2 * MK_PP / K9 / (1 + MKK_PP / K5 + MKK_P / K6 + MKK / Kse2 + MK / Kse2 + MK_P / K10 + MK_PP / K9)

Parameters
parameter_1 (K1) = 30; parameter_2 (K2) = 30; parameter_3 (K3) = 30; parameter_4 (K4) = 30; parameter_5 (K5) = 30; parameter_6 (K6) = 30; parameter_7 (K7) = 30; parameter_8 (K8) = 30; parameter_9 (K9) = 30; parameter_10 (K10) = 30; parameter_11 (Kse1) = 30; parameter_12 (Kse2) = 30

Events
- event_1: when time > 600, set species_11 = 0